Central Nervous System Agents
Homo sapiens, Comparative Toxicogenomics Database, MeSH D002491

Central Nervous System Agents results in increased activity of protein:
- ABCB1 (PMID 23273999)
